L-serine biosynthesis in Vibrio vulnificus (strain YJ016)

Class: Amino-acid biosynthesis

Sub-pathway: L-serine from 3-phospho-D-glycerate
Step 2 of 3: Phosphoserine aminotransferase, gene serC (VV1451), UniProt Q7MLH6, EC 2.6.1.52
  O-phospho-L-serine + 2-oxoglutarate = 3-phosphooxypyruvate + L-glutamate [RHEA:14329]
  4-(phosphooxy)-L-threonine + 2-oxoglutarate = (R)-3-hydroxy-2-oxo-4-phosphooxybutanoate + L-glutamate [RHEA:16573]
  Cofactors: pyridoxal 5'-phosphate
  Location: Cytoplasm
  Evidence for the pathway: by sequence model
